Myo-inositol biosynthesis in Plasmodium falciparum (isolate 3D7)

Class: Polyol metabolism

Sub-pathway: myo-inositol from D-glucose 6-phosphate
Step 1 of 2: Inositol-3-phosphate synthase 1, gene INO1, UniProt Q8I3Y8, EC 5.5.1.4
  D-glucose 6-phosphate = 1D-myo-inositol 3-phosphate [RHEA:10716]
  Cofactors: NAD(+)
  Evidence for the pathway: curator inference
